Streptomycin biosynthesis: steps and enzymes across species

Class: Antibiotic biosynthesis. Curated in 2 organisms.

Members:
- Inosamine-phosphate amidinotransferase 1 (EC 2.1.4.2), 2 proteins: 1-amino-1-deoxy-scyllo-inositol 4-phosphate + L-arginine = 1-guanidino-1-deoxy-scyllo-inositol 4-phosphate + L-ornithine
- Putative inosamine-phosphate amidinotransferase 2 (EC 2.1.4.2), 2 proteins: 1-amino-1-deoxy-scyllo-inositol 4-phosphate + L-arginine = 1-guanidino-1-deoxy-scyllo-inositol 4-phosphate + L-ornithine
- Glucose-1-phosphate thymidylyltransferase (EC 2.7.7.24), 2 proteins: dTTP + alpha-D-glucose 1-phosphate + H(+) = dTDP-alpha-D-glucose + diphosphate
- dTDP-glucose 4,6-dehydratase (EC 4.2.1.46), 1 protein: dTDP-alpha-D-glucose = dTDP-4-dehydro-6-deoxy-alpha-D-glucose + H2O
- Streptomycin biosynthesis protein StrF, 1 protein
- Streptomycin biosynthesis protein StrG, 1 protein
- dTDP-dihydrostreptose--streptidine-6-phosphate dihydrostreptosyltransferase (EC 2.4.2.27), 1 protein: dTDP-L-dihydrostreptose + streptidine 6-phosphate = O-(1->4)-alpha-L-dihydrostreptosyl-streptidine 6-phosphate + dTDP + H(+)
- Streptomycin biosynthesis protein StrI (EC 1.-.-.-), 1 protein
- Streptomycin-6-phosphate phosphatase (EC 3.1.3.39), 1 protein: streptomycin 6-phosphate + H2O = streptomycin + phosphate
- dTDP-4-dehydrorhamnose reductase (EC 1.1.1.133), 1 protein: dTDP-beta-L-rhamnose + NADP(+) = dTDP-4-dehydro-beta-L-rhamnose + NADPH + H(+)
- dTDP-4-dehydrorhamnose 3,5-epimerase (EC 5.1.3.13), 1 protein: dTDP-4-dehydro-6-deoxy-alpha-D-glucose = dTDP-4-dehydro-beta-L-rhamnose
- Protein StrN, 1 protein
- L-glutamine:scyllo-inosose aminotransferase (EC 2.6.1.50), 1 protein: scyllo-inosose + L-glutamine = 1-amino-1-deoxy-scyllo-inositol + 2-oxoglutaramate
